A compound

[Properties]
Formula: C16H18N2O
Exact mass: 254.1419
Mol weight: 254.33

[Reactions]
Dimethylallyltryptophan <=> this compound (R05088)
Agroclavine + NADPH + H+ + Oxygen <=> this compound + NADP+ + H2O (R12827, EC 1.14.13.-)
this compound + 2 NADPH + 2 H+ + 2 Oxygen <=> Paspalic acid + 2 NADP+ + 3 H2O (R12828, EC 1.14.13.-)

[Pathways]
Indole alkaloid biosynthesis (map00901)
Biosynthesis of secondary metabolites (map01110)

[Classification]
Phytochemical compounds > Alkaloids > Alkaloids derived from tryptophan and anthranilic acid > Indole alkaloids

Name of this compound: Elymoclavine
KEGG compound C06068
Also called: Dihydrolysergol

[Cross-references]
CAS: 548-43-6
PubChem: 8335
KNApSAcK: C00001717
NIKKAJI: J6.446G
